MNXR154350: Acyl-CoA dehydrogenase (18:3(6Z,9Z,12Z))

Reaction: (2E,6Z,9Z,12Z)-octadecatetraenoyl-CoA (MNXM1092635) + FADH2 (MNXM1105762) = (6Z,9Z,12Z)-octadecatrienoyl-CoA (MNXM1104071) + FAD (MNXM1364149)
Not balanced or not checked.
Compounds:
- (2E,6Z,9Z,12Z)-octadecatetraenoyl-CoA (MNXM1092635; biggM:c6912odtte2coa)
- FADH2 (MNXM1105762; chebi:58307), C27H33N9O15P2, charge -2, SMILES CC1=CC2=C(C=C1C)N(C[C@H](O)[C@H](O)[C@H](O)COP(=O)([O-])OP(=O)([O-])OC[C@H]1O[C@@H](N3C=NC4=C3N=CN=C4N)[C@H](O)[C@@H]1O)C1=C(N2)C(=O)NC(=O)N1
- (6Z,9Z,12Z)-octadecatrienoyl-CoA (MNXM1104071; chebi:57363), C39H60N7O17P3S, charge -4, SMILES CCCCC/C=C\C/C=C\C/C=C\CCCCC(=O)SCCNC(=O)CCNC(=O)[C@H](O)C(C)(C)COP(=O)([O-])OP(=O)([O-])OC[C@H]1O[C@@H](N2C=NC3=C2N=CN=C3N)[C@H](O)[C@@H]1OP(=O)([O-])[O-]
- FAD (MNXM1364149; chebi:57692), C27H33N9O15P2, charge 0, SMILES CC1=CC2=C(C=C1C)N(C[C@H](O)[C@H](O)[C@H](O)COP(=O)(O)OP(=O)(O)OC[C@H]1O[C@@H](N3C=NC4=C3N=CN=C4N)[C@H](O)[C@@H]1O)C1=NC(=O)NC(=O)C1=N2

The same reaction in each source database:
- BiGG ACOADH183_6Z9Z12Z_m (Acyl-CoA dehydrogenase (18:3(6Z,9Z,12Z))): Flavin adenine dinucleotide reduced + (2E,6Z,9Z,12Z)-octadecatetraenoyl-CoA = Flavin adenine dinucleotide oxidized + Gamma-linolenoyl-CoA
